A KEGG ortholog group

Diseases:
- Primary microcephaly (H00269)
- Seckel syndrome (H00992)

Functional classification:
- KEGG Orthology (KO) > Brite Hierarchies > Protein families: genetic information processing > Chromosome and associated proteins
- Chromosome and associated proteins > Eukaryotic type > Centromeric chromatin formation proteins > Kinetochore proteins > Centromere proteins
- Chromosome and associated proteins > Eukaryotic type > Centrosome formation proteins > Centriole proteins
- Chromosome and associated proteins > Eukaryotic type > Centrosome formation proteins > Centrosome duplication proteins > Centriole replication proteins

This ortholog is centromere protein J.
KEGG ortholog K11502
Symbol: CENPJ

Genes in model organisms:
- Homo sapiens (human): CPAP
- Mus musculus (house mouse): Cpap
- Drosophila melanogaster (fruit fly): Sas-4
- Rattus norvegicus (rat): Cpap
- Danio rerio (zebrafish): cpap

References:
- Kleylein-Sohn J et al. Plk4-induced centriole biogenesis in human cells. Dev Cell 13:190-202 (2007) PMID:17681131
- Chang J et al. PLK2 phosphorylation is critical for CPAP function in procentriole formation during the centrosome cycle. EMBO J 29:2395-406 (2010) PMID:20531387
